Data on one enzyme class from the literature (BRENDA) (part 4 of 5)

Source tissue (continued):
- mycelium; Phymatotrichopsis omnivora [Sangan 1991]
- mycelium (vegetative); Neurospora crassa [De Paula 2002]
- oocyte; Pelophylax ridibundus, Calyptocephallela gayi [Baez 2003, Wilson 2007]
- ovary; Eriocheir sinensis [Li 2017]
- ovary (GYS1); Sus scrofa [Wang 2012]
- placenta; Homo sapiens [Huang 1976]
- renal distal tubule (in distal tubular cells, adiponectin through luminal ADIPOR1 activates AMPK, leading to the inhibition of glycogen synthase. During hyperglycemia, this regulation is altered, which may explain, at least in part, the accumulation of large glycogen deposits); Rattus norvegicus [Cammisotto 2008]
- renal medulla; Oryctolagus cuniculus [Schlender 1982]
- satellite cell (GYS1); Sus scrofa [Wang 2012]
- skeletal muscle; Oryctolagus cuniculus, Rattus norvegicus, Macaca mulatta, Homo sapiens [Pitcher 1988, Leloir 1962, Brown 1986, Nimmo 1976, Schlender 1973, Ortmeyer 2005, Skurat 2006, Montori-Grau 2009, Glintborg 2008]
- skeletal muscle (elevated glycogen synthase activity in Polysaccharide Storage Myopathy horses. A gain of function mutation in GYS1 results in a glycogenosis); Equus caballus [McCue 2008]
- skeletal muscle (longissimus dorsi muscle, high expression level of GYS1); Sus scrofa [Wang 2012]
- skeletal muscle (slowtwitch (soleus) and fast-twitch (epitrochlearis) muscle. Improved insulin-stimulated glucose uptake and glycogen synthase activation after adrenaline infusion); Rattus norvegicus [Jensen 2005]
- skeletal muscle (sucrose feeding does not alter muscle glycogen concentration but provokes a small reduction in the glycogen synthase activity ratio (-/+ glucose-6-phosphate) in red but not in white gastrocnemius. Dexamethasone administration augments glycogen concentration and reduces glycogen synthase activity ratio in both muscle fiber types); Rattus norvegicus [Coderre 2007]
- soleus; Rattus norvegicus [Montori-Grau 2009]
- spermary (larval); Spodoptera exigua [Tang 2012]
- spleen (GYS1); Sus scrofa [Wang 2012]
- stomach; Eriocheir sinensis [Li 2017]
- stomach (GYS1); Sus scrofa [Wang 2012]
- testis; Eriocheir sinensis [Li 2017]
- thoracic ganglion; Eriocheir sinensis [Li 2017]
- tibialis anterior; Rattus norvegicus [Montori-Grau 2009]
- trachea (larval); Spodoptera exigua [Tang 2012]
- U-87MG cell (glycolytic glioma cells with active glycogensynthase are sensitive to phosphatase and tensin homolog (PTEN) and inhibitors of phosphatidylinositol-3 kinase and gluconeogenesis); Homo sapiens [Beckner 2005]
- uterus (GYS1); Sus scrofa [Wang 2012]

Post-translational modification:
- no covalently attached amino sugars, 2% carbohydrate; Oryctolagus cuniculus [Nimmo 1976]
- the enzyme contains no signal peptide, putative cleavage sites, and transmembrane domain; Spodoptera exigua [Tang 2012]
- glycoprotein (the enzyme has two potential N-glycosylation sites at residues 520 and 577); Spodoptera exigua [Tang 2012]
- phosphoprotein; Saccharomyces cerevisiae, Oryctolagus cuniculus, Hymenolepis diminuta, Pelophylax ridibundus, Rattus norvegicus [Leloir 1962, Mied 1979, Itarte 1978, Baez 2003, Pugazhenthi 1995, Haverstick 1980]
- phosphoprotein (0.3 mol per mol enzyme); Oryctolagus cuniculus [Nimmo 1976]
- phosphoprotein (0.8 phosphates per subunit); Rattus norvegicus, Oryctolagus cuniculus [Brown 1986]
- phosphoprotein (covalent phosphorylation); Phymatotrichopsis omnivora [Sangan 1991]
- phosphoprotein (in healthy subjects, adrenaline infusion increases blood glucose concentration by approximately 50%, but a hyperinsulinemic clamp normalizes blood glucose within 30 minutes. Insulin increases glycogen synthase fractional activity and decreases glycogen synthase Ser641 and Ser645,649,653,657 phosphorylation. In the presence of adrenaline, insulin does neither activate glycogen synthase nor dephosphorylate glycogen synthase Ser641. Glycogen synthase Ser7 phosphorylation is not influenced by adrenaline. Adrenaline increases plasma lactate concentration, and muscle glycogen content is reduced in skeletal muscle the day after adrenaline infusion); Homo sapiens [Jensen 2011]
- phosphoprotein (in low glycogen, basal and insulin-stimulated glycogen synthesis and glycogen synthase activation is higher and glycogen synthase phosphorylation (Ser645, Ser649, Ser653, Ser657) lower than in normal glycogen. Muscles with high glycogen show lower insulin-stimulated glycogen synthesis and glycogen synthase activation than normal glycogen despite similar dephosphorylation); Rattus norvegicus [Jensen 2006]
- phosphoprotein (in the absence of insulin, glycogen synthase Ser645, Ser649, Ser653, and Ser657 phosphorylation is similar in soleus muscles from control and dexamethasone-treated rats. In epitrochlearis, glycogen synthase phosphorylation is slightly elevated in muscles from dexamethasone-treated rats. Contraction decreases glycogen synthase Ser645, Ser649, Ser653, and Ser657 phosphorylation in soleus to a similar low level in muscles from control and dexamethasone-treated rats. In epitrochlearis muscles, contraction also decreases glycogen synthase phosphorylation to a low level in muscles from control and dexamethasone-treated rats. In soleus and epitrochlearis muscles, the combination of contraction and insulin does not decrease glycogen synthase phosphorylation more than contraction alone); Rattus norvegicus [Ruzzin 2005]
- phosphoprotein (incorporation of 1-3 phosphates per subunit); Bos taurus [Mitchell 1981]
- phosphoprotein (incorporation of 1.13 mol phosphate per subunit); Oryctolagus cuniculus [Killilea 1976]
- phosphoprotein (incorporation of 1.3 pmol phosphate per mol enzyme); Ascaris suum [Hannigan 1985]
- phosphoprotein (incorporation of 1.4 phosphate groups per subunit); Saccharomyces cerevisiae [Huang 1974]
- phosphoprotein (incorporation of 3 phosphates per subunit); Saccharomyces cerevisiae [Peng 1990]
- phosphoprotein (interconversion of D form to I form is Mn2+ dependent); Homo sapiens [Huang 1976]
- phosphoprotein (multiple phosphorylations on serine residues leads to inactivation); Mammalia [Pugazhenthi 1995]
- phosphoprotein (phosphorylated by Ca2+-calmodulin dependent protein kinase in fast-twitch skeletal muscle. Phosphorylation does not affect glycogen synthase activity by itself, but it might be necessary for the modulation of glycogen synthase by other protein kinases); Oryctolagus cuniculus [Sacchetto 2007]
- phosphoprotein (phosphorylation at 3 different sites); Bos taurus [Rasmussen 1985]
- phosphoprotein (phosphorylation at more than 10 sites); Oryctolagus cuniculus [Pugazhenthi 1995]
- phosphoprotein (phosphorylation fails to convert between D and I form); Dictyostelium discoideum [Williamson 1996]
- phosphoprotein (phosphorylation leads to loss of activity); Saccharomyces cerevisiae, Ascaris suum, Bos taurus, Oryctolagus cuniculus, Mammalia [Peng 1990, Hannigan 1985, Mitchell 1981, Killilea 1976, Pugazhenthi 1995]
- phosphoprotein (phosphorylation of enzyme a into b leads to an altered enzyme activity in adult rats, newborn rat enzyme does not show b into a transformation); Rattus norvegicus [Leloir 1962]
- phosphoprotein (phosphorylation of glucose-6-phosphate independent enzyme, i.e. I enzyme, results in glucose-6-phosphate dependent enzyme, i.e. D enzyme); Saccharomyces cerevisiae, Ascaris suum, Oryctolagus cuniculus, Bos taurus, Mammalia [Peng 1990, Hannigan 1985, Camici 1984, Mitchell 1981, Pugazhenthi 1995]
- phosphoprotein (regulatory sites of GYS1 that undergo reversible phosphorylation are identified: two of them, sites 2 and 2a, are located near the N-terminus, while the remaining seven sites, 3a, 3b, 3c, 4, 5, 1a, and 1b, are found within the C-terminus. Insulin promotes dephosphorylation of glycogen synthase in differentiated porcine satellite cells); Sus scrofa [Wang 2012]
- phosphoprotein (regulatory sites of GYS2 that undergo reversible phosphorylation are identified: two of them, sites 2 and 2a, are located near the N-terminus, while the remaining seven sites, 3a, 3b, 3c, 4, and 5 are found within the C-terminus, GYS2 does not contain sites 1a and 1b); Sus scrofa [Wang 2012]
- phosphoprotein (the enzyme harbors a C-terminal cluster of phosphorylation sites, but no N-terminal phosphorylation sites); Spodoptera exigua [Tang 2012]
- phosphoprotein (the eukaryotic enzymes are inhibited by protein kinase mediated phosphorylation and activated by protein phosphatases and glucose-6-phosphate binding, regulation, overview); Saccharomyces cerevisiae [Baskaran 2010]
- phosphoprotein 0.7-0.9 mol phosphate per mol protein; Saccharomyces cerevisiae [Pederson 2000]
- phosphoprotein phosphorylation leads to loss of activity; Saccharomyces cerevisiae [Pederson 2000]

Variants:
- generation of a wild-type 640 truncation mutant with increased activity compared to the wild-type, and of point mutation variants with nonphospho- and phospho-peptides ligated, which alters the mutant activities, overview; Saccharomyces cerevisiae [Baskaran 2010]
- identification of homozygous two base pair deletion in exon 2, c.162-163delAG resulting in muscle-specific glycogen synthase deficiency. Mutation is predicted to result in a protein frameshift that alters the amino acid sequence after the mutation and terminates prematurely. Patient presents with abnormal mitochondrial ultrastructure and pre-ragged red fibres, predominance of type I oxidative fibres in the muscle and depletion of glycogen stores; Homo sapiens [Cameron 2009]
- E510A (no enzyme activity); Homo sapiens [Cid 2000]
- E518A (6% enzyme activity); Homo sapiens [Cid 2000]
- H167A 1.1% of wild-type activity; Saccharomyces cerevisiae [Pederson 2000]
- K118A 1.5% of wild-type activity; Saccharomyces cerevisiae [Pederson 2000]
- K274A 0.2% of wild-type activity; Saccharomyces cerevisiae [Pederson 2000]
- K289A/K291A/R297A 46.4% of wild-type activity; Saccharomyces cerevisiae [Pederson 2000]
- K30A 100.6% of wild-type activity; Saccharomyces cerevisiae [Pederson 2000]
- K359A 122.3% of wild-type activity; Saccharomyces cerevisiae [Pederson 2000]
- K369A/R375A 46.8% of wild-type activity; Saccharomyces cerevisiae [Pederson 2000]
- K390A/R391A 109.7% of wild-type activity; Saccharomyces cerevisiae [Pederson 2000]
- K425A/R426A/R433A 1.2% of wild-type activity; Saccharomyces cerevisiae [Pederson 2000]
- K599A 47.7% of wild-type activity; Saccharomyces cerevisiae [Pederson 2000]
- R179A/R181A/R182A 39.1% of wild-type activity; Saccharomyces cerevisiae [Pederson 2000]
- R198A 0.4% of wild-type activity; Saccharomyces cerevisiae [Pederson 2000]
- R19A 161% of wild-type activity; Saccharomyces cerevisiae [Pederson 2000]
- R229A/R234A 7.2% of wild-type activity; Saccharomyces cerevisiae [Pederson 2000]
- R243X (mutation identified in a patient with glycogen storage disease type 0, together with frameshift mutation 966_967delGA/insC introducing a stop codon 21 amino acids downstream from the site of the mutation and leading to loss of 51% of the C-terminal portion of the protein. Patient is heterozygous for the mutations and presents with fasting hypoglycemia and postprandial hyperglycemia); Homo sapiens [Soggia 2010]
- R319A/K325A 0.2% of wild-type activity; Saccharomyces cerevisiae [Pederson 2000]
- R336A/K342A 55.9% of wild-type activity; Saccharomyces cerevisiae [Pederson 2000]
- R459A 30.1% of wild-type activity; Saccharomyces cerevisiae [Pederson 2000]
- R470A/K472A 0.6% of wild-type activity; Saccharomyces cerevisiae [Pederson 2000]
- R496A 145% of wild-type activity; Saccharomyces cerevisiae [Pederson 2000]
- R555A/R556A/K558A 0.3% of wild-type activity; Saccharomyces cerevisiae [Pederson 2000]
- R579A/R580A/R582A 36.2% of wild-type activity; Saccharomyces cerevisiae [Pederson 2000]
- R580A (site-directed mutagenesis, the mutant shows reduced activity compared to the wild-type enzyme); Saccharomyces cerevisiae [Baskaran 2010]
- R580A/R581A (site-directed mutagenesis, the mutant shows reduced activity compared to the wild-type enzyme); Saccharomyces cerevisiae [Baskaran 2010]
- R580A/R581A/R583A (site-directed mutagenesis, the mutant shows reduced activity compared to the wild-type enzyme. The triple mutant enzyme is resistant to inhibition by Pho85p/Pcl10p phosphorylation); Saccharomyces cerevisiae [Baskaran 2010]
- R586A/R558A/R591A 71.1% of wild-type activity; Saccharomyces cerevisiae [Pederson 2000]
- R587A/R589A/R592A (site-directed mutagenesis, the mutant shows reduced activity compared to the wild-type enzyme); Saccharomyces cerevisiae [Baskaran 2010]
- R589A/R592A (site-directed mutagenesis, the mutant shows reduced activity compared to the wild-type enzyme); Saccharomyces cerevisiae [Baskaran 2010]
- R609A/R615A 125.8% of wild-type activity; Saccharomyces cerevisiae [Pederson 2000]
- S10A (phosphorylation mutant. Mutation does not cause singnificant changes in the activation state); Rattus norvegicus [Ros 2009]
- S640A (phosphorylation mutant, moderate increase in the activity ratio); Rattus norvegicus [Ros 2009]
- S644A (phosphorylation mutant, moderate increase in the activity ratio); Rattus norvegicus [Ros 2009]
- S648A (phosphorylation mutant. Mutation does not cause singnificant changes in the activation state); Rattus norvegicus [Ros 2009]
- S650D 97.8% of wild type activity; Saccharomyces cerevisiae [Pederson 2000]
- S650D/S654D 140.3% of wild type activity; Saccharomyces cerevisiae [Pederson 2000]
- S650D/S654D/S667D 110.8% of wild type activity; Saccharomyces cerevisiae [Pederson 2000]
- S650D/T667D 91.4% of wild type activity; Saccharomyces cerevisiae [Pederson 2000]
- S652A (phosphorylation mutant. Mutation does not cause singnificant changes in the activation state); Rattus norvegicus [Ros 2009]
- S654D 96.2% of wild type activity; Saccharomyces cerevisiae [Pederson 2000]
- S654D/T667D 116.5% of wild type activity; Saccharomyces cerevisiae [Pederson 2000]
- S656A (phosphorylation mutant. Mutation does not cause singnificant changes in the activation state); Rattus norvegicus [Ros 2009]
- S7A (phosphorylation mutant, large increase in the activity ratio both in soluble and insoluble fraction. Enzyme is almost fully active and able to induce glycogen deposition in primary hepatocytes incubated in the absence of glucose and in FTO2B cells, a cell line that does not normallysynthesize glycogen. Mutation is also sufficient to trigger the aggregation and translocation of liver glycogen synthase from the cytoplasm to the hepatocyte cell cortex in the absence of glucose); Rattus norvegicus [Ros 2009]
- S7A/E509A (phosphorylation and active site mutant. Translocation of liver glycogen synthase from the cytoplasm to the hepatocyte cell cortex in the absence of glucose is not observed); Rattus norvegicus [Ros 2009]
- S7A/S10A (phosphorylation double mutant, large increase in the activity ratio both in soluble and insoluble fraction); Rattus norvegicus [Ros 2009]
- S7A/S640A (phosphorylation double mutant, large increase in the activity ratio both in soluble and insoluble fraction); Rattus norvegicus [Ros 2009]
- S7A/S644A (phosphorylation double mutant, large increase in the activity ratio both in soluble and insoluble fraction); Rattus norvegicus [Ros 2009]
- S7A/S648A (phosphorylation double mutant, large increase in the activity ratio both in soluble and insoluble fraction); Rattus norvegicus [Ros 2009]
- S7A/S652A (phosphorylation double mutant, large increase in the activity ratio both in soluble and insoluble fraction); Rattus norvegicus [Ros 2009]
- S7A/S656A (phosphorylation double mutant, large increase in the activity ratio both in soluble and insoluble fraction); Rattus norvegicus [Ros 2009]
- T667D 68.6% of wild type activity; Saccharomyces cerevisiae [Pederson 2000]
- W510A 1.7% of wild-type activity; Saccharomyces cerevisiae [Pederson 2000]

Subunits:
- x * 110000, SDS-PAGE, granule-bound starch synthase; Crypthecodinium cohnii [Deschamps 2008]
- x * 56000, SDS-PAGE; Trichomonas vaginalis [Wilson 2017]
- x * 76190, about, sequence calculation; Spodoptera exigua [Tang 2012]
- x * 77000-80000, SDS-PAGE; Rattus norvegicus [McVerry 1974]
- x * 79000, calculated from amino acid sequence; Eriocheir sinensis [Li 2017]
- x * 80000-85000, SDS-PAGE; Homo sapiens [Solling 1977]
- x * 80000-93000; Mammalia [Pugazhenthi 1995]
- x * 80600, about, GYS2, sequence calculation; Sus scrofa [Wang 2012]
- x * 83700, about, GYS1, sequence calculation; Sus scrofa [Wang 2012]
- x * 84000, SDS-PAGE; Mus musculus [Parker 2003]
- x * 85000, SDS-PAGE; Ascaris suum [Hannigan 1985]
- x * 85000, synthase I, SDS-PAGE; Oryctolagus cuniculus [Camici 1984]
- x * 90000, synthase D, SDS-PAGE; Oryctolagus cuniculus [Camici 1984]
- dimer (2 * 50000, SDS-PAGE); Pyrococcus abyssi [Horcajada 2003]
- dimer (2 * 85000, SDS-PAGE); Oryctolagus cuniculus [Killilea 1976]
- tetramer; Saccharomyces cerevisiae [Pederson 2000, Baskaran 2010]
- tetramer (4 * 76000-83000, SDS-PAGE); Saccharomyces cerevisiae [Peng 1990, Carabaza 1990]
- tetramer (4 * 77000, SDS-PAGE); Saccharomyces cerevisiae [Huang 1974]
- tetramer (4 * 85000); Bos taurus [Rasmussen 1985]
- tetramer (4 * 88000, SDS-PAGE); Oryctolagus cuniculus [Nimmo 1976]
- tetramer (4 * 99000, SDS-PAGE); Phymatotrichopsis omnivora [Sangan 1991]
- trimer (3 * 88000-90000, SDS-PAGE); Neurospora crassa [Takahara 1978]
- trimer (homotrimeric protein. The contacts between subunits, which only involve the N-terminal domains, do not restrict the movements of the corresponding C-domains, likely required for catalysis); Pyrococcus abyssi [Horcajada 2006]

Molecular weight:
- 100000 Da (gel filtration); Pyrococcus abyssi [Horcajada 2003]
- 110000 Da (x * 110000, SDS-PAGE, granule-bound starch synthase); Crypthecodinium cohnii [Deschamps 2008]
- 170000 Da (synthase I, sucrose density gradient centrifugation); Oryctolagus cuniculus [Killilea 1976]
- 183000 Da (synthase D, sucrose density gradient centrifugation); Oryctolagus cuniculus [Killilea 1976]
- 270000 Da (sucrose density gradient centrifugation); Neurospora crassa [Takahara 1978]
- 274000-312000 Da (sucrose density gradient centrifugation); Oncorhynchus mykiss [Lin 1972]
- 280000 Da (gel filtration); Dictyostelium discoideum [Williamson 1996]
- 300000 400000 gel filtration; Saccharomyces cerevisiae [Pederson 2000]
- 300000-310000 Da (gel filtration); Saccharomyces cerevisiae [Peng 1990, Carabaza 1990]
- 300000-310000 Da (sedimentation equilibrium); Saccharomyces cerevisiae [Huang 1974]
- 340000 Da (native enzyme); Bos taurus [Rasmussen 1985]
- 377000 Da (high speed sedimentation equilibrium centrifugation); Oryctolagus cuniculus [Nimmo 1976]
- 390000 Da (sucrose density gradient centrifugation); Homo sapiens, Oryctolagus cuniculus [Solling 1977, Nimmo 1976]
- 410000 Da (gel filtration); Homo sapiens [Solling 1977]
- 410000 Da (native PAGE); Phymatotrichopsis omnivora [Sangan 1991]
- 420000 Da (gel filtration); Oryctolagus cuniculus [Nimmo 1976]
- 50000 Da (2 * 50000, SDS-PAGE); Pyrococcus abyssi [Horcajada 2003]
- 76190 Da (x * 76190, about, sequence calculation); Spodoptera exigua [Tang 2012]
- 77000 Da (4 * 77000, SDS-PAGE); Saccharomyces cerevisiae [Huang 1974]
- 80600 Da (x * 80600, about, GYS2, sequence calculation); Sus scrofa [Wang 2012]
- 83700 Da (x * 83700, about, GYS1, sequence calculation); Sus scrofa [Wang 2012]
- 84000 Da (x * 84000, SDS-PAGE); Mus musculus [Parker 2003]
- 85000 Da (2 * 85000, SDS-PAGE); Oryctolagus cuniculus [Killilea 1976]
- 85000 Da (4 * 85000); Bos taurus [Rasmussen 1985]
- 85000 Da (x * 85000, SDS-PAGE); Ascaris suum [Hannigan 1985]
- 85000 Da (x * 85000, synthase I, SDS-PAGE); Oryctolagus cuniculus [Camici 1984]
- 87000 Da (calculated from amino acids residues); Dictyostelium discoideum [Williamson 1996]
- 88000 Da (4 * 88000, SDS-PAGE); Oryctolagus cuniculus [Nimmo 1976]
- 90000 Da (x * 90000, synthase D, SDS-PAGE); Oryctolagus cuniculus [Camici 1984]
- 99000 Da (4 * 99000, SDS-PAGE); Phymatotrichopsis omnivora [Sangan 1991]

Enzyme: EC 2.4.1.11: glycogen(starch) synthase.

References:
[Pitcher 1988] Pitcher, J.; Smythe, C.; Cohen, P. Glycogenin is the priming glucosyltransferase required for the initiation of glycogen biogenesis in rabbit skeletal muscle (1988), Eur. J. Biochem., 176, 391-395.
[Leloir 1962] Leloir, L.F.; Cardini, C.E. UDPG-glycogen transglucosylase (1962), The Enzymes, 2nd Ed. (Boyer, P. D. , Lardy, H. , Myrbäck, K. , eds. ), 6, 317-326.
[Sangan 1991] Sangan, P.; Gunasekaran, M. Purification and properties of glycogen synthase from Phymatotrichum omnivorum (1991), Mycologia, 83, 669-673.
[Peng 1990] Peng, Z.Y.; Trumbly, R.J.; Reimann, E.M. Purification and characterization of glycogen synthase from a glycogen-deficient strain of Saccharomyces cerevisiae (1990), J. Biol. Chem., 265, 13871-13877.
[Carabaza 1990] Carabaza, A.; Arino, J.; Fox, J.W.; Villar-Palasi, C.; Guinovart, J.J. Purification, characterization and partial amino acid sequence of glycogen synthase from Saccharomyces cerevisiae (1990), Biochem. J., 268, 401-407.
[Hannigan 1985] Hannigan, L.L.; Donahue, M.J.; Masaracchia, R.A. Comparative purification and characterization of invertebrate muscle glycogen synthase from the porcine parasite Ascaris suum (1985), J. Biol. Chem., 260, 16099-16105.
[Camici 1984] Camici, M.; DePaoli-Roach, A.A.; Roach, P.J. Rabbit liver glycogen synthase. Purification and comparison of the properties of glucose-6-P-dependent and glucose-6-P-independent forms of the enzyme (1984), J. Biol. Chem., 259, 3429-3434.
[Mitchell 1981] Mitchell, J.W.; Thomas, J.A. Phosphorylation of bovine heart glycogen synthase by two protein kinases. Kinetic properties of phosphorylated forms of the enzyme (1981), J. Biol. Chem., 256, 6160-6169.
[Brown 1986] Brown, D.F.; Hegazy, M.; Reimann, E.M. Kinetic properties of glycogen synthase from skeletal muscle after phosphorylation by glycogen synthase kinase 4 (1986), Biochem. Biophys. Res. Commun., 134, 1129-1135.
[Rasmussen 1985] Rasmussen, L.H.; Pedersen, K.M.; Juhl, H. Purification and properties of glycogen synthase I from bovine polymorphonuclear leucocytes (1985), Biochimie, 67, 615-623.
[Schlender 1982] Schlender, K.K.; Doster, C.M. Purification and some regulatory properties of glycogen synthase I from rabbit renal medulla (1982), Comp. Biochem. Physiol. B, 71, 423-430.
[Mied 1979] Mied, P.A.; Bueding, E. Glycogen synthase Hymenolepis diminuta. I. Allosteric activation and inhibition (1979), J. Parasitol., 65, 14-24.
[Itarte 1978] Itarte, E.; Castineiras, M.J.; Guinovart, J.J.; Prerz, M.R. Interconversion and characterization of D and I forms of glycogen synthase from frog muscle (1978), Biochim. Biophys. Acta, 524, 305-315.
[Takahara 1978] Takahara, H.; Matsuda, K. Biosynthesis of glycogen in Neurospora crassa. Purification and properties of the UDPglucose:glycogen 4-alpha-glucosyltransferase (1978), Biochim. Biophys. Acta, 522, 363-374.
[Solling 1977] Solling, H.; Esmann, V. Purification and properties of glycogen synthase I from human leukocytes (1977), Eur. J. Biochem., 81, 119-128.
[Nimmo 1976] Nimmo, H.G.; Proud, C.G.; Cohen, P. The purification and properties of rabbit skeletal muscle glycogen synthase (1976), Eur. J. Biochem., 68, 21-30.
[Killilea 1976] Killilea, S.D.; Whelan, W.J. Purification and properties of rabbit-liver glycogen synthase (1976), Biochemistry, 15, 1349-1356.
[Huang 1976] Huang, K.P.; Robinson, J.C. Purification and properties of the glucose-6-phosphate-dependent form of human placental glycogen synthase (1976), Arch. Biochem. Biophys., 175, 583-589.
[Huang 1974] Huang, K.P.; Cabib, E. Yeast glycogen synthetase in the glucose 6-phosphate-dependent form. I. Purification and properties (1974), J. Biol. Chem., 249, 3851-3857.
[McVerry 1974] McVerry, P.H.; Kim, K.H. Purification and kinetic mechanism of rat liver glycogen synthase (1974), Biochemistry, 13, 3505-3511.
[Schlender 1973] Schlender, K.K.; Larner, J. Purification and properties of glycogen synthase I from skeletal muscle: two kinetic forms (1973), Biochim. Biophys. Acta, 293, 73-83.
[Lin 1972] Lin, D.C.; Segal, H.L.; Massaro, E.J. Purification and properties of glycogen synthetase from trout liver (1972), Biochemistry, 11, 4466-4471.
[Baez 2003] Baez, M.; Preller, A.; Ureta, T. Frog oocyte glycogen synthase: enzyme regulation under in vitro and in vivo conditions (2003), Arch. Biochem. Biophys., 413, 9-16.
[Cid 2000] Cid, E.; Gomis, R.R.; Geremia, R.A.; Guinovart, J.J.; Ferrer, J.C. Identification of two essential glutamic acid residues in glycogen synthase (2000), J. Biol. Chem., 275, 33614-33621.
[Parker 2003] Parker, G.J.; Lund, K.C.; Taylor, R.P.; McClain, D.A. Insulin resistance of glycogen synthase mediated by o-linked N-acetylglucosamine (2003), J. Biol. Chem., 278, 10022-10027.
[De Paula 2002] De Paula, R.; Azzariti de Pinho, C.; Terenzi, H.F.; Bertolini, M.C. Molecular and biochemical characterization of the Neurospora crassa glycogen synthase encoded by the gsn cDNA (2002), Mol. Genet. Genomics, 267, 241-253.
[Pederson 2000] Pederson, B.A.; Cheng, C.; Wilson, W.A.; Roach, P.J. Regulation of glycogen synthase. Identification of residues involved in regulation by the allosteric ligand glucose-6-P and by phosphorylation (2000), J. Biol. Chem., 275, 27753-27761.
[Pugazhenthi 1995] Pugazhenthi, S.; Khandelwal, R.L. Regulation of glycogen synthase activation in isolated hepatocytes (1995), Mol. Cell. Biochem., 149-150, 95-101.
[Williamson 1996] Williamson, B.D.; Favis, R.; Brickey, D.A.; Rutherford, C.L. Isolation and characterization of glycogen synthase in Dictyostelium discoideum (1996), Dev. Genet., 19, 350-364.
[Haverstick 1980] Haverstick, D.M.; Gold, A.H. Comparative catalytic properties of liver glycogen synthases from adult and newborn rats (1980), J. Biol. Chem., 255, 1351-1357.
[Horcajada 2003] Horcajada, C.; Cid, E.; Guinovart, J.J.; Verdaguer, N.; Ferrer, J.C. Crystallization and preliminary X-ray analysis of the glycogen synthase from Pyrococcus abyssi (2003), Acta Crystallogr. Sect. D, 59, 2322-2324.
[Jensen 2005] Jensen, J.; Ruzzin, J.; Jebens, E.; Brennesvik, E.O.; Knardahl, S. Improved insulin-stimulated glucose uptake and glycogen synthase activation in rat skeletal muscles after adrenaline infusion: role of glycogen content and PKB phosphorylation (2005), Acta Physiol. Scand., 184, 121-130.
[Ruzzin 2005] Ruzzin, J.; Jensen, J. Contraction activates glucose uptake and glycogen synthase normally in muscles from dexamethasone-treated rats (2005), Am. J. Physiol. Endocrinol. Metab., 289, E241-E250.
[Jensen 2006] Jensen, J.; Jebens, E.; Brennesvik, E.O.; Ruzzin, J.; Soos, M.A.; Engebretsen, E.M.; ORahilly, S.; Whitehead, J.P. Muscle glycogen inharmoniously regulates glycogen synthase activity, glucose uptake, and proximal insulin signaling (2006), Am. J. Physiol. Endocrinol. Metab., 290, E154-E162.
[Ortmeyer 2005] Ortmeyer, H.K.; Adall, Y.; Marciani, K.R.; Katsiaras, A.; Ryan, A.S.; Bodkin, N.L.; Hansen, B.C. Skeletal muscle glycogen synthase subcellular localization: effects of insulin and PPAR-alpha agonist (K-111) administration in rhesus monkeys (2005), Am. J. Physiol. Regul. Integr. Comp. Physiol., 288, R1509-R1517.
[Skurat 2006] Skurat, A.V.; Dietrich, A.D.; Roach, P.J. Interaction between glycogenin and glycogen synthase (2006), Arch. Biochem. Biophys., 456, 93-97.
[Sacchetto 2007] Sacchetto, R.; Bovo, E.; Salviati, L.; Damiani, E.; Margreth, A. Glycogen synthase binds to sarcoplasmic reticulum and is phosphorylated by CaMKII in fast-twitch skeletal muscle (2007), Arch. Biochem. Biophys., 459, 115-121.
[Horcajada 2006] Horcajada, C.; Guinovart, J.J.; Fita, I.; Ferrer, J.C. Crystal structure of an archaeal glycogen synthase: insights into oligomerization and substrate binding of eukaryotic glycogen synthases (2006), J. Biol. Chem., 281, 2923-2931.
[Beckner 2005] Beckner, M.E.; Gobbel, G.T.; Abounader, R.; Burovic, F.; Agostino, N.R.; Laterra, J.; Pollack, I.F. Glycolytic glioma cells with active glycogen synthase are sensitive to PTEN and inhibitors of PI3K and gluconeogenesis (2005), Lab. Invest., 85, 1457-1470.
[Cammisotto 2008] Cammisotto, P.G.; Londono, I.; Gingras, D.; Bendayan, M. Control of glycogen synthase through ADIPOR1-AMPK pathway in renal distal tubules of normal and diabetic rats (2008), Am. J. Physiol. Renal Physiol., 294, F881-F889.
[Coderre 2007] Coderre, L.; Vallega, G.A.; Pilch, P.F.; Chipkin, S.R. Regulation of glycogen concentration and glycogen synthase activity in skeletal muscle of insulin-resistant rats (2007), Arch. Biochem. Biophys., 464, 144-150.
[Wilson 2007] Wilson, C.A.; Preller, A.; Valenzuela, M.A.; Ureta, T. Measurement of glycogen synthase activity in crude extracts by CE (2007), Electrophoresis, 28, 2888-2892.
[McCue 2008] McCue, M.E.; Valberg, S.J.; Miller, M.B.; Wade, C.; DiMauro, S.; Akman, H.O.; Mickelson, J.R. Glycogen synthase (GYS1) mutation causes a novel skeletal muscle glycogenosis (2008), Genomics, 91, 458-466.
[Soggia 2010] Soggia, A.P.; Correa-Giannella, M.L.; Fortes, M.A.; Luna, A.M.; Pereira, M.A. A novel mutation in the glycogen synthase 2 gene in a child with glycogen storage disease type 0 (2010), BMC Med. Genet., 11, 003.
[Deschamps 2008] Deschamps, P.; Guillebeault, D.; Devassine, J.; Dauvillee, D.; Haebel, S.; Steup, M.; Buleon, A.; Putaux, J.L.; Slomianny, M.C.; Colleoni, C.; Devin, A.; Plancke, C.; Tomavo, S.; Derelle, E.; Moreau, H.; Ball, S. The heterotrophic dinoflagellate Crypthecodinium cohnii defines a model genetic system to investigate cytoplasmic starch synthesis (2008), Eukaryot. Cell, 7, 872-880.
[Montori-Grau 2009] Montori-Grau, M.; Minor, R.; Lerin, C.; Allard, J.; Garcia-Martinez, C.; de Cabo, R.; Gomez-Foix, A.M. Effects of aging and calorie restriction on rat skeletal muscle glycogen synthase and glycogen phosphorylase (2009), Exp. Gerontol., 44, 426-433.
[Ros 2009] Ros, S.; Garcia-Rocha, M.; Dominguez, J.; Ferrer, J.C.; Guinovart, J.J. Control of liver glycogen synthase activity and intracellular distribution by phosphorylation (2009), J. Biol. Chem., 284, 6370-6378.
[Glintborg 2008] Glintborg, D.; Hojlund, K.; Andersen, N.R.; Hansen, B.F.; Beck-Nielsen, H.; Wojtaszewski, J.F. Impaired insulin activation and dephosphorylation of glycogen synthase in skeletal muscle of women with polycystic ovary syndrome is reversed by pioglitazone treatment (2008), J. Clin. Endocrinol. Metab., 93, 3618-3626.
[Jensen 2011] Jensen, J.; Ruge, T.; Lai, Y.C.; Svensson, M.K.; Eriksson, J.W. Effects of adrenaline on whole-body glucose metabolism and insulin-mediated regulation of glycogen synthase and PKB phosphorylation in human skeletal muscle (2011), Metab. Clin. Exp., 60, 215-226.
[Cameron 2009] Cameron, J.M.; Levandovskiy, V.; MacKay, N.; Utgikar, R.; Ackerley, C.; Chiasson, D.; Halliday, W.; Raiman, J.; Robinson, B.H. Identification of a novel mutation in GYS1 (muscle-specific glycogen synthase) resulting in sudden cardiac death, that is diagnosable from skin fibroblasts (2009), Mol. Genet. Metab., 98, 378-382.
[Tang 2012] Tang, B.; Xu, Q.; Zou, Q.; Fang, Q.; Wang, S.; Ye, G. Sequencing and characterization of glycogen synthase and glycogen phosphorylase genes from Spodoptera exigua and analysis of their function in starvation and excessive sugar intake (2012), Arch. Insect Biochem. Physiol., 80, 42-62.
[Wang 2012] Wang, L.; Xiong, Y.; Zuo, B.; Lei, M.; Ren, Z.; Xu, D. Molecular and functional characterization of glycogen synthase in the porcine satellite cells under insulin treatment (2012), Mol. Cell. Biochem., 360, 169-180.
[Baskaran 2010] Baskaran, S.; Roach, P.J.; DePaoli-Roach, A.A.; Hurley, T.D. Structural basis for glucose-6-phosphate activation of glycogen synthase (2010), Proc. Natl. Acad. Sci. USA, 107, 17563-17568.
[Wilson 2017] Wilson, W.A.; Pradhan, P.; Madhan, N.; Gist, G.C.; Brittingham, A. Glycogen synthase from the parabasalian parasite Trichomonas vaginalis An unusual member of the starch/glycogen synthase family (2017), Biochimie, 138, 90-101 .
[Li 2017] Li, R.; Zhu, L.N.; Ren, L.Q.; Weng, J.Y.; Sun, J.S. Molecular cloning and characterization of glycogen synthase in Eriocheir sinensis (2017), Comp. Biochem. Physiol. B, 214, 47-56 .